The mechanism by which 20E regulates PKCD expression and EcRB1 phosphorylation
Protein kinase C delta phosphorylates ecdysone receptor B1 to promote gene expression and apoptosis under 20-hydroxyecdysone regulation. Cai-Hua Chen, et al. Proc Natl Acad Sci U S A. 2017 Aug 22;114(34):E7121-E7130. PMC5576805, Fig. 6

A schematic representation of the mechanism by which 20E regulates PKCδ expression and EcRB1 phosphorylation. (1) 20E via ErGPCR1 and ErGPCR2, Gαq, PLC, calcium ion, and CaMKII signaling triggers USP1 phosphorylation and acetylation to modulate formation of EcRB1/USP1 transcription complex to bind on EcRE for 20E pathway gene transcription based on our previous studies (, ). (2) 20E rapidly up-regulates PKCδ expression via EcRB1 and USP1. The overexpressed PKCδ catalytic domain was autophosphorylated and localized to the nucleus to phosphorylate EcRB1 at T468. (3) The phosphorylated EcRB1 interacts with P-USP1-Ac to form the EcRB1/USP1 transcriptional complex to promote apoptotic gene expression and apoptosis. Through this positive feedback mechanism, 20E promotes apoptosis during insect metamorphosis.
